Deacylation: reactions of human microbiome metabolites

Source: MiMeDB, the Microbial Metabolites Database

Reactions (main precursor => main product)
CL(15:1(11Z)/15:1(9Z)/16:1(9Z)/26:0) => 2-MLCL(15:1(11Z)/0:0/16:1(9Z)/26:0); enzyme: Cardiolipin-specific deacylase 1, mitochondrial; found in 2 microbes, among them Saccharomyces cerevisiae, Schizosaccharomyces pombe; source RHEA
CL(15:1(11Z)/15:1(9Z)/16:1(9Z)/26:1(11Z)) => 2-MLCL(15:1(11Z)/0:0/16:1(9Z)/26:1(11Z)); enzyme: Cardiolipin-specific deacylase 1, mitochondrial; found in 2 microbes, among them Saccharomyces cerevisiae, Schizosaccharomyces pombe; source RHEA
CL(15:1(11Z)/15:1(9Z)/18:0/18:1(11Z)) => 2-MLCL(15:1(11Z)/0:0/18:0/18:1(11Z)); enzyme: Cardiolipin-specific deacylase 1, mitochondrial; found in 2 microbes, among them Saccharomyces cerevisiae, Schizosaccharomyces pombe; source RHEA
CL(15:1(11Z)/15:1(9Z)/18:0/18:1(9Z)) => 2-MLCL(15:1(11Z)/0:0/18:0/18:1(9Z)); enzyme: Cardiolipin-specific deacylase 1, mitochondrial; found in 2 microbes, among them Saccharomyces cerevisiae, Schizosaccharomyces pombe; source RHEA
CL(15:1(11Z)/15:1(9Z)/18:0/20:0) => 2-MLCL(15:1(11Z)/0:0/18:0/20:0); enzyme: Cardiolipin-specific deacylase 1, mitochondrial; found in 2 microbes, among them Saccharomyces cerevisiae, Schizosaccharomyces pombe; source RHEA
CL(15:1(11Z)/15:1(9Z)/18:0/20:1(11Z)) => 2-MLCL(15:1(11Z)/0:0/18:0/20:1(11Z)); enzyme: Cardiolipin-specific deacylase 1, mitochondrial; found in 2 microbes, among them Saccharomyces cerevisiae, Schizosaccharomyces pombe; source RHEA
CL(15:1(11Z)/15:1(9Z)/18:0/20:1(13Z)) => 2-MLCL(15:1(11Z)/0:0/18:0/20:1(13Z)); enzyme: Cardiolipin-specific deacylase 1, mitochondrial; found in 2 microbes, among them Saccharomyces cerevisiae, Schizosaccharomyces pombe; source RHEA
CL(15:1(11Z)/15:1(9Z)/18:0/22:0) => 2-MLCL(15:1(11Z)/0:0/18:0/22:0); enzyme: Cardiolipin-specific deacylase 1, mitochondrial; found in 2 microbes, among them Saccharomyces cerevisiae, Schizosaccharomyces pombe; source RHEA
CL(15:1(11Z)/15:1(9Z)/18:0/22:1(11Z)) => 2-MLCL(15:1(11Z)/0:0/18:0/22:1(11Z)); enzyme: Cardiolipin-specific deacylase 1, mitochondrial; found in 2 microbes, among them Saccharomyces cerevisiae, Schizosaccharomyces pombe; source RHEA
CL(15:1(11Z)/15:1(9Z)/18:0/22:1(9Z)) => 2-MLCL(15:1(11Z)/0:0/18:0/22:1(9Z)); enzyme: Cardiolipin-specific deacylase 1, mitochondrial; found in 2 microbes, among them Saccharomyces cerevisiae, Schizosaccharomyces pombe; source RHEA
CL(15:1(11Z)/15:1(9Z)/18:0/24:0) => 2-MLCL(15:1(11Z)/0:0/18:0/24:0); enzyme: Cardiolipin-specific deacylase 1, mitochondrial; found in 2 microbes, among them Saccharomyces cerevisiae, Schizosaccharomyces pombe; source RHEA
CL(15:1(11Z)/15:1(9Z)/18:0/24:1(11Z)) => 2-MLCL(15:1(11Z)/0:0/18:0/24:1(11Z)); enzyme: Cardiolipin-specific deacylase 1, mitochondrial; found in 2 microbes, among them Saccharomyces cerevisiae, Schizosaccharomyces pombe; source RHEA
CL(15:1(11Z)/15:1(9Z)/18:0/24:1(9Z)) => 2-MLCL(15:1(11Z)/0:0/18:0/24:1(9Z)); enzyme: Cardiolipin-specific deacylase 1, mitochondrial; found in 2 microbes, among them Saccharomyces cerevisiae, Schizosaccharomyces pombe; source RHEA
CL(15:1(11Z)/15:1(9Z)/18:1(11Z)/20:0) => 2-MLCL(15:1(11Z)/0:0/18:1(11Z)/20:0); enzyme: Cardiolipin-specific deacylase 1, mitochondrial; found in 2 microbes, among them Saccharomyces cerevisiae, Schizosaccharomyces pombe; source RHEA
CL(15:1(11Z)/15:1(9Z)/18:1(11Z)/20:1(11Z)) => 2-MLCL(15:1(11Z)/0:0/18:1(11Z)/20:1(11Z)); enzyme: Cardiolipin-specific deacylase 1, mitochondrial; found in 2 microbes, among them Saccharomyces cerevisiae, Schizosaccharomyces pombe; source RHEA
CL(15:1(11Z)/15:1(9Z)/18:1(11Z)/20:1(13Z)) => 2-MLCL(15:1(11Z)/0:0/18:1(11Z)/20:1(13Z)); enzyme: Cardiolipin-specific deacylase 1, mitochondrial; found in 2 microbes, among them Saccharomyces cerevisiae, Schizosaccharomyces pombe; source RHEA
CL(15:1(11Z)/15:1(9Z)/18:1(11Z)/22:0) => 2-MLCL(15:1(11Z)/0:0/18:1(11Z)/22:0); enzyme: Cardiolipin-specific deacylase 1, mitochondrial; found in 2 microbes, among them Saccharomyces cerevisiae, Schizosaccharomyces pombe; source RHEA
CL(15:1(11Z)/15:1(9Z)/18:1(11Z)/22:1(11Z)) => 2-MLCL(15:1(11Z)/0:0/18:1(11Z)/22:1(11Z)); enzyme: Cardiolipin-specific deacylase 1, mitochondrial; found in 2 microbes, among them Saccharomyces cerevisiae, Schizosaccharomyces pombe; source RHEA
CL(15:1(11Z)/15:1(9Z)/18:1(11Z)/22:1(9Z)) => 2-MLCL(15:1(11Z)/0:0/18:1(11Z)/22:1(9Z)); enzyme: Cardiolipin-specific deacylase 1, mitochondrial; found in 2 microbes, among them Saccharomyces cerevisiae, Schizosaccharomyces pombe; source RHEA
CL(15:1(11Z)/15:1(9Z)/18:1(11Z)/24:0) => 2-MLCL(15:1(11Z)/0:0/18:1(11Z)/24:0); enzyme: Cardiolipin-specific deacylase 1, mitochondrial; found in 2 microbes, among them Saccharomyces cerevisiae, Schizosaccharomyces pombe; source RHEA
CL(15:1(11Z)/15:1(9Z)/18:1(11Z)/24:1(11Z)) => 2-MLCL(15:1(11Z)/0:0/18:1(11Z)/24:1(11Z)); enzyme: Cardiolipin-specific deacylase 1, mitochondrial; found in 2 microbes, among them Saccharomyces cerevisiae, Schizosaccharomyces pombe; source RHEA
CL(15:1(11Z)/15:1(9Z)/18:1(11Z)/24:1(9Z)) => 2-MLCL(15:1(11Z)/0:0/18:1(11Z)/24:1(9Z)); enzyme: Cardiolipin-specific deacylase 1, mitochondrial; found in 2 microbes, among them Saccharomyces cerevisiae, Schizosaccharomyces pombe; source RHEA
CL(15:1(11Z)/15:1(9Z)/18:1(9Z)/20:0) => 2-MLCL(15:1(11Z)/0:0/18:1(9Z)/20:0); enzyme: Cardiolipin-specific deacylase 1, mitochondrial; found in 2 microbes, among them Saccharomyces cerevisiae, Schizosaccharomyces pombe; source RHEA
CL(15:1(11Z)/15:1(9Z)/18:1(9Z)/20:1(11Z)) => 2-MLCL(15:1(11Z)/0:0/18:1(9Z)/20:1(11Z)); enzyme: Cardiolipin-specific deacylase 1, mitochondrial; found in 2 microbes, among them Saccharomyces cerevisiae, Schizosaccharomyces pombe; source RHEA
CL(15:1(11Z)/15:1(9Z)/18:1(9Z)/20:1(13Z)) => 2-MLCL(15:1(11Z)/0:0/18:1(9Z)/20:1(13Z)); enzyme: Cardiolipin-specific deacylase 1, mitochondrial; found in 2 microbes, among them Saccharomyces cerevisiae, Schizosaccharomyces pombe; source RHEA
CL(15:1(11Z)/15:1(9Z)/18:1(9Z)/22:0) => 2-MLCL(15:1(11Z)/0:0/18:1(9Z)/22:0); enzyme: Cardiolipin-specific deacylase 1, mitochondrial; found in 2 microbes, among them Saccharomyces cerevisiae, Schizosaccharomyces pombe; source RHEA
CL(15:1(11Z)/15:1(9Z)/18:1(9Z)/22:1(11Z)) => 2-MLCL(15:1(11Z)/0:0/18:1(9Z)/22:1(11Z)); enzyme: Cardiolipin-specific deacylase 1, mitochondrial; found in 2 microbes, among them Saccharomyces cerevisiae, Schizosaccharomyces pombe; source RHEA
CL(15:1(11Z)/15:1(9Z)/18:1(9Z)/22:1(9Z)) => 2-MLCL(15:1(11Z)/0:0/18:1(9Z)/22:1(9Z)); enzyme: Cardiolipin-specific deacylase 1, mitochondrial; found in 2 microbes, among them Saccharomyces cerevisiae, Schizosaccharomyces pombe; source RHEA
CL(15:1(11Z)/15:1(9Z)/18:1(9Z)/24:0) => 2-MLCL(15:1(11Z)/0:0/18:1(9Z)/24:0); enzyme: Cardiolipin-specific deacylase 1, mitochondrial; found in 2 microbes, among them Saccharomyces cerevisiae, Schizosaccharomyces pombe; source RHEA
CL(15:1(11Z)/15:1(9Z)/18:1(9Z)/24:1(11Z)) => 2-MLCL(15:1(11Z)/0:0/18:1(9Z)/24:1(11Z)); enzyme: Cardiolipin-specific deacylase 1, mitochondrial; found in 2 microbes, among them Saccharomyces cerevisiae, Schizosaccharomyces pombe; source RHEA
CL(15:1(11Z)/15:1(9Z)/18:1(9Z)/24:1(9Z)) => 2-MLCL(15:1(11Z)/0:0/18:1(9Z)/24:1(9Z)); enzyme: Cardiolipin-specific deacylase 1, mitochondrial; found in 2 microbes, among them Saccharomyces cerevisiae, Schizosaccharomyces pombe; source RHEA
CL(15:1(11Z)/15:1(9Z)/20:0/20:1(11Z)) => 2-MLCL(15:1(11Z)/0:0/20:0/20:1(11Z)); enzyme: Cardiolipin-specific deacylase 1, mitochondrial; found in 2 microbes, among them Saccharomyces cerevisiae, Schizosaccharomyces pombe; source RHEA
CL(15:1(11Z)/15:1(9Z)/20:0/20:1(13Z)) => 2-MLCL(15:1(11Z)/0:0/20:0/20:1(13Z)); enzyme: Cardiolipin-specific deacylase 1, mitochondrial; found in 2 microbes, among them Saccharomyces cerevisiae, Schizosaccharomyces pombe; source RHEA
CL(15:1(11Z)/15:1(9Z)/20:0/22:0) => 2-MLCL(15:1(11Z)/0:0/20:0/22:0); enzyme: Cardiolipin-specific deacylase 1, mitochondrial; found in 2 microbes, among them Saccharomyces cerevisiae, Schizosaccharomyces pombe; source RHEA
CL(15:1(11Z)/15:1(9Z)/20:0/22:1(11Z)) => 2-MLCL(15:1(11Z)/0:0/20:0/22:1(11Z)); enzyme: Cardiolipin-specific deacylase 1, mitochondrial; found in 2 microbes, among them Saccharomyces cerevisiae, Schizosaccharomyces pombe; source RHEA
CL(15:1(11Z)/15:1(9Z)/20:0/22:1(9Z)) => 2-MLCL(15:1(11Z)/0:0/20:0/22:1(9Z)); enzyme: Cardiolipin-specific deacylase 1, mitochondrial; found in 2 microbes, among them Saccharomyces cerevisiae, Schizosaccharomyces pombe; source RHEA
CL(15:1(11Z)/15:1(9Z)/20:1(11Z)/22:0) => 2-MLCL(15:1(11Z)/0:0/20:1(11Z)/22:0); enzyme: Cardiolipin-specific deacylase 1, mitochondrial; found in 2 microbes, among them Saccharomyces cerevisiae, Schizosaccharomyces pombe; source RHEA
CL(15:1(11Z)/15:1(9Z)/20:1(11Z)/22:1(11Z)) => 2-MLCL(15:1(11Z)/0:0/20:1(11Z)/22:1(11Z)); enzyme: Cardiolipin-specific deacylase 1, mitochondrial; found in 2 microbes, among them Saccharomyces cerevisiae, Schizosaccharomyces pombe; source RHEA
CL(15:1(11Z)/15:1(9Z)/20:1(11Z)/22:1(9Z)) => 2-MLCL(15:1(11Z)/0:0/20:1(11Z)/22:1(9Z)); enzyme: Cardiolipin-specific deacylase 1, mitochondrial; found in 2 microbes, among them Saccharomyces cerevisiae, Schizosaccharomyces pombe; source RHEA
CL(15:1(11Z)/15:1(9Z)/20:1(13Z)/22:0) => 2-MLCL(15:1(11Z)/0:0/20:1(13Z)/22:0); enzyme: Cardiolipin-specific deacylase 1, mitochondrial; found in 2 microbes, among them Saccharomyces cerevisiae, Schizosaccharomyces pombe; source RHEA
CL(15:1(11Z)/15:1(9Z)/20:1(13Z)/22:1(11Z)) => 2-MLCL(15:1(11Z)/0:0/20:1(13Z)/22:1(11Z)); enzyme: Cardiolipin-specific deacylase 1, mitochondrial; found in 2 microbes, among them Saccharomyces cerevisiae, Schizosaccharomyces pombe; source RHEA
CL(15:1(11Z)/15:1(9Z)/20:1(13Z)/22:1(9Z)) => 2-MLCL(15:1(11Z)/0:0/20:1(13Z)/22:1(9Z)); enzyme: Cardiolipin-specific deacylase 1, mitochondrial; found in 2 microbes, among them Saccharomyces cerevisiae, Schizosaccharomyces pombe; source RHEA
CL(15:1(11Z)/16:0/15:1(11Z)/16:0) => 2-MLCL(15:1(11Z)/0:0/15:1(11Z)/16:0); enzyme: Cardiolipin-specific deacylase 1, mitochondrial; found in 2 microbes, among them Saccharomyces cerevisiae, Schizosaccharomyces pombe; source RHEA
CL(15:1(11Z)/16:0/15:1(9Z)/16:0) => 2-MLCL(15:1(11Z)/0:0/15:1(9Z)/16:0); enzyme: Cardiolipin-specific deacylase 1, mitochondrial; found in 2 microbes, among them Saccharomyces cerevisiae, Schizosaccharomyces pombe; source RHEA
CL(15:1(11Z)/16:0/16:0/23:1(11Z)) => 2-MLCL(15:1(11Z)/0:0/16:0/23:1(11Z)); enzyme: Cardiolipin-specific deacylase 1, mitochondrial; found in 2 microbes, among them Saccharomyces cerevisiae, Schizosaccharomyces pombe; source RHEA
CL(15:1(11Z)/16:0/16:0/23:1(9Z)) => 2-MLCL(15:1(11Z)/0:0/16:0/23:1(9Z)); enzyme: Cardiolipin-specific deacylase 1, mitochondrial; found in 2 microbes, among them Saccharomyces cerevisiae, Schizosaccharomyces pombe; source RHEA
CL(15:1(11Z)/16:0/16:0/25:0) => 2-MLCL(15:1(11Z)/0:0/16:0/25:0); enzyme: Cardiolipin-specific deacylase 1, mitochondrial; found in 2 microbes, among them Saccharomyces cerevisiae, Schizosaccharomyces pombe; source RHEA
CL(15:1(11Z)/16:0/16:0/25:1(11Z)) => 2-MLCL(15:1(11Z)/0:0/16:0/25:1(11Z)); enzyme: Cardiolipin-specific deacylase 1, mitochondrial; found in 2 microbes, among them Saccharomyces cerevisiae, Schizosaccharomyces pombe; source RHEA
CL(15:1(11Z)/16:0/16:0/25:1(9Z)) => 2-MLCL(15:1(11Z)/0:0/16:0/25:1(9Z)); enzyme: Cardiolipin-specific deacylase 1, mitochondrial; found in 2 microbes, among them Saccharomyces cerevisiae, Schizosaccharomyces pombe; source RHEA
CL(15:1(11Z)/16:0/16:1(11Z)/23:1(11Z)) => 2-MLCL(15:1(11Z)/0:0/16:1(11Z)/23:1(11Z)); enzyme: Cardiolipin-specific deacylase 1, mitochondrial; found in 2 microbes, among them Saccharomyces cerevisiae, Schizosaccharomyces pombe; source RHEA
CL(15:1(11Z)/16:0/16:1(11Z)/23:1(9Z)) => 2-MLCL(15:1(11Z)/0:0/16:1(11Z)/23:1(9Z)); enzyme: Cardiolipin-specific deacylase 1, mitochondrial; found in 2 microbes, among them Saccharomyces cerevisiae, Schizosaccharomyces pombe; source RHEA
CL(15:1(11Z)/16:0/16:1(11Z)/25:0) => 2-MLCL(15:1(11Z)/0:0/16:1(11Z)/25:0); enzyme: Cardiolipin-specific deacylase 1, mitochondrial; found in 2 microbes, among them Saccharomyces cerevisiae, Schizosaccharomyces pombe; source RHEA
CL(15:1(11Z)/16:0/16:1(11Z)/25:1(11Z)) => 2-MLCL(15:1(11Z)/0:0/16:1(11Z)/25:1(11Z)); enzyme: Cardiolipin-specific deacylase 1, mitochondrial; found in 2 microbes, among them Saccharomyces cerevisiae, Schizosaccharomyces pombe; source RHEA
CL(15:1(11Z)/16:0/16:1(11Z)/25:1(9Z)) => 2-MLCL(15:1(11Z)/0:0/16:1(11Z)/25:1(9Z)); enzyme: Cardiolipin-specific deacylase 1, mitochondrial; found in 2 microbes, among them Saccharomyces cerevisiae, Schizosaccharomyces pombe; source RHEA
CL(15:1(11Z)/16:0/16:1(9Z)/23:1(11Z)) => 2-MLCL(15:1(11Z)/0:0/16:1(9Z)/23:1(11Z)); enzyme: Cardiolipin-specific deacylase 1, mitochondrial; found in 2 microbes, among them Saccharomyces cerevisiae, Schizosaccharomyces pombe; source RHEA
CL(15:1(11Z)/16:0/16:1(9Z)/23:1(9Z)) => 2-MLCL(15:1(11Z)/0:0/16:1(9Z)/23:1(9Z)); enzyme: Cardiolipin-specific deacylase 1, mitochondrial; found in 2 microbes, among them Saccharomyces cerevisiae, Schizosaccharomyces pombe; source RHEA
CL(15:1(11Z)/16:0/16:1(9Z)/25:0) => 2-MLCL(15:1(11Z)/0:0/16:1(9Z)/25:0); enzyme: Cardiolipin-specific deacylase 1, mitochondrial; found in 2 microbes, among them Saccharomyces cerevisiae, Schizosaccharomyces pombe; source RHEA
CL(15:1(11Z)/16:0/16:1(9Z)/25:1(11Z)) => 2-MLCL(15:1(11Z)/0:0/16:1(9Z)/25:1(11Z)); enzyme: Cardiolipin-specific deacylase 1, mitochondrial; found in 2 microbes, among them Saccharomyces cerevisiae, Schizosaccharomyces pombe; source RHEA
CL(15:1(11Z)/16:0/16:1(9Z)/25:1(9Z)) => 2-MLCL(15:1(11Z)/0:0/16:1(9Z)/25:1(9Z)); enzyme: Cardiolipin-specific deacylase 1, mitochondrial; found in 2 microbes, among them Saccharomyces cerevisiae, Schizosaccharomyces pombe; source RHEA
CL(15:1(11Z)/16:0/18:0/23:1(11Z)) => 2-MLCL(18:0/23:1(11Z)/15:1(11Z)/0:0); enzyme: Cardiolipin-specific deacylase 1, mitochondrial; found in 2 microbes, among them Saccharomyces cerevisiae, Schizosaccharomyces pombe; source RHEA
CL(15:1(11Z)/16:0/18:0/23:1(9Z)) => 2-MLCL(18:0/23:1(9Z)/15:1(11Z)/0:0); enzyme: Cardiolipin-specific deacylase 1, mitochondrial; found in 2 microbes, among them Saccharomyces cerevisiae, Schizosaccharomyces pombe; source RHEA
CL(15:1(11Z)/16:0/18:1(11Z)/23:1(11Z)) => 2-MLCL(18:1(11Z)/23:1(11Z)/15:1(11Z)/0:0); enzyme: Cardiolipin-specific deacylase 1, mitochondrial; found in 2 microbes, among them Saccharomyces cerevisiae, Schizosaccharomyces pombe; source RHEA
CL(15:1(11Z)/16:0/18:1(11Z)/23:1(9Z)) => 2-MLCL(18:1(11Z)/23:1(9Z)/15:1(11Z)/0:0); enzyme: Cardiolipin-specific deacylase 1, mitochondrial; found in 2 microbes, among them Saccharomyces cerevisiae, Schizosaccharomyces pombe; source RHEA
CL(15:1(11Z)/16:0/18:1(9Z)/23:1(11Z)) => 2-MLCL(18:1(9Z)/23:1(11Z)/15:1(11Z)/0:0); enzyme: Cardiolipin-specific deacylase 1, mitochondrial; found in 2 microbes, among them Saccharomyces cerevisiae, Schizosaccharomyces pombe; source RHEA
CL(15:1(11Z)/16:0/18:1(9Z)/23:1(9Z)) => 2-MLCL(18:1(9Z)/23:1(9Z)/15:1(11Z)/0:0); enzyme: Cardiolipin-specific deacylase 1, mitochondrial; found in 2 microbes, among them Saccharomyces cerevisiae, Schizosaccharomyces pombe; source RHEA
CL(15:1(11Z)/16:1(11Z)/15:1(11Z)/16:1(11Z)) => 2-MLCL(15:1(11Z)/0:0/15:1(11Z)/16:1(11Z)); enzyme: Cardiolipin-specific deacylase 1, mitochondrial; found in 2 microbes, among them Saccharomyces cerevisiae, Schizosaccharomyces pombe; source RHEA
CL(15:1(11Z)/16:1(11Z)/15:1(11Z)/16:1(9Z)) => 2-MLCL(15:1(11Z)/16:1(11Z)/15:1(11Z)/0:0); enzyme: Cardiolipin-specific deacylase 1, mitochondrial; found in 2 microbes, among them Saccharomyces cerevisiae, Schizosaccharomyces pombe; source RHEA
CL(15:1(11Z)/16:1(11Z)/15:1(9Z)/16:1(11Z)) => 2-MLCL(15:1(11Z)/0:0/15:1(9Z)/16:1(11Z)); enzyme: Cardiolipin-specific deacylase 1, mitochondrial; found in 2 microbes, among them Saccharomyces cerevisiae, Schizosaccharomyces pombe; source RHEA
CL(15:1(11Z)/16:1(11Z)/15:1(9Z)/16:1(9Z)) => 2-MLCL(15:1(11Z)/0:0/15:1(9Z)/16:1(11Z)); enzyme: Cardiolipin-specific deacylase 1, mitochondrial; found in 2 microbes, among them Saccharomyces cerevisiae, Schizosaccharomyces pombe; source RHEA
CL(15:1(11Z)/16:1(11Z)/16:1(11Z)/23:1(11Z)) => 2-MLCL(15:1(11Z)/0:0/16:1(11Z)/23:1(11Z)); enzyme: Cardiolipin-specific deacylase 1, mitochondrial; found in 2 microbes, among them Saccharomyces cerevisiae, Schizosaccharomyces pombe; source RHEA
CL(15:1(11Z)/16:1(11Z)/16:1(11Z)/23:1(9Z)) => 2-MLCL(15:1(11Z)/0:0/16:1(11Z)/23:1(9Z)); enzyme: Cardiolipin-specific deacylase 1, mitochondrial; found in 2 microbes, among them Saccharomyces cerevisiae, Schizosaccharomyces pombe; source RHEA
CL(15:1(11Z)/16:1(11Z)/16:1(11Z)/25:0) => 2-MLCL(15:1(11Z)/0:0/16:1(11Z)/25:0); enzyme: Cardiolipin-specific deacylase 1, mitochondrial; found in 2 microbes, among them Saccharomyces cerevisiae, Schizosaccharomyces pombe; source RHEA
CL(15:1(11Z)/16:1(11Z)/16:1(11Z)/25:1(11Z)) => 2-MLCL(15:1(11Z)/0:0/16:1(11Z)/25:1(11Z)); enzyme: Cardiolipin-specific deacylase 1, mitochondrial; found in 2 microbes, among them Saccharomyces cerevisiae, Schizosaccharomyces pombe; source RHEA
CL(15:1(11Z)/16:1(11Z)/16:1(11Z)/25:1(9Z)) => 2-MLCL(15:1(11Z)/0:0/16:1(11Z)/25:1(9Z)); enzyme: Cardiolipin-specific deacylase 1, mitochondrial; found in 2 microbes, among them Saccharomyces cerevisiae, Schizosaccharomyces pombe; source RHEA
CL(15:1(11Z)/16:1(11Z)/16:1(9Z)/23:1(11Z)) => 2-MLCL(15:1(11Z)/0:0/16:1(9Z)/23:1(11Z)); enzyme: Cardiolipin-specific deacylase 1, mitochondrial; found in 2 microbes, among them Saccharomyces cerevisiae, Schizosaccharomyces pombe; source RHEA
CL(15:1(11Z)/16:1(11Z)/16:1(9Z)/23:1(9Z)) => 2-MLCL(15:1(11Z)/0:0/16:1(9Z)/23:1(9Z)); enzyme: Cardiolipin-specific deacylase 1, mitochondrial; found in 2 microbes, among them Saccharomyces cerevisiae, Schizosaccharomyces pombe; source RHEA
CL(15:1(11Z)/16:1(11Z)/16:1(9Z)/25:0) => 2-MLCL(15:1(11Z)/0:0/16:1(9Z)/25:0); enzyme: Cardiolipin-specific deacylase 1, mitochondrial; found in 2 microbes, among them Saccharomyces cerevisiae, Schizosaccharomyces pombe; source RHEA
CL(15:1(11Z)/16:1(11Z)/16:1(9Z)/25:1(11Z)) => 2-MLCL(15:1(11Z)/0:0/16:1(9Z)/25:1(11Z)); enzyme: Cardiolipin-specific deacylase 1, mitochondrial; found in 2 microbes, among them Saccharomyces cerevisiae, Schizosaccharomyces pombe; source RHEA
CL(15:1(11Z)/16:1(11Z)/16:1(9Z)/25:1(9Z)) => 2-MLCL(15:1(11Z)/0:0/16:1(9Z)/25:1(9Z)); enzyme: Cardiolipin-specific deacylase 1, mitochondrial; found in 2 microbes, among them Saccharomyces cerevisiae, Schizosaccharomyces pombe; source RHEA
CL(15:1(11Z)/16:1(11Z)/18:0/23:1(11Z)) => 2-MLCL(18:0/23:1(11Z)/15:1(11Z)/0:0); enzyme: Cardiolipin-specific deacylase 1, mitochondrial; found in 2 microbes, among them Saccharomyces cerevisiae, Schizosaccharomyces pombe; source RHEA